Fibroblast Growth Factor 2
Homo sapiens, Comparative Toxicogenomics Database, MeSH D016222

Interactions in context:
- [SAG compound co-treated with 2,4-di-tert-butylphenol co-treated with Fibroblast Growth Factor 2] results in increased expression of KEAP1 mRNA (PMID 36682590)
- [SAG compound co-treated with 2,4-di-tert-butylphenol co-treated with Fibroblast Growth Factor 2] results in decreased expression of PAX9 mRNA (PMID 36682590)
- [SAG compound co-treated with 2,4-di-tert-butylphenol co-treated with Fibroblast Growth Factor 2 co-treated with Ascorbic Acid co-treated with alpha-glycerophosphoric acid co-treated with Dexamethasone] results in decreased expression of RUNX2 mRNA (PMID 36682590)
- [SAG compound co-treated with 2,4-di-tert-butylphenol co-treated with Fibroblast Growth Factor 2 co-treated with Ascorbic Acid co-treated with alpha-glycerophosphoric acid co-treated with Dexamethasone] results in decreased expression of SP7 mRNA (PMID 36682590)
- [SAG compound co-treated with 2,4-di-tert-butylphenol co-treated with Fibroblast Growth Factor 2 co-treated with Ascorbic Acid co-treated with alpha-glycerophosphoric acid co-treated with Dexamethasone] results in increased expression of SPP1 mRNA (PMID 36682590)

Effects on cell and tissue processes:
- Dipyridamole inhibits the reaction [Fibroblast Growth Factor 2 results in increased cell population proliferation], in Aorta, Myocytes, Smooth Muscle, Cells, Cultured (PMID 9407516)
- Fibroblast Growth Factor 2 results in increased cell population proliferation, in Aorta, Myocytes, Smooth Muscle, Cells, Cultured (PMID 9407516)
